il17c (ZFIN:ZDB-GENE-061031-5)
Organism: Danio rerio
Type: Gene Ontology causal activity model

Annotated activities:
- il17c acts causally upstream of or within cellular response to lipopolysaccharide [PMID 16677828]